A compound

Properties:
  Formula: C18H11NO2
  Exact mass: 273.079
  Mol weight: 273.2854

Name of this compound: 6-Nitrochrysene
KEGG compound C19271

Cross-references:
  CAS: 7496-02-8
  PubChem: 124489943
  ChEBI: 82351
